Organism: Escherichia coli K-12 MG1655
Source: EcoCyc 27.1

Reaction steps:
1. D-gluconate 6-phosphate => 2-dehydro-3-deoxy-D-gluconate 6-phosphate + H2O (EC 4.2.1.12)
   enzyme: phosphogluconate dehydratase, encoded by edd (b1851); inhibited by Cd2+, EDTA, superoxide, hydrogen peroxide, Cu2+, p-chloromercuriphenylsulfonate; evidence: experimental, PMID 17102132, 1846355. Note: Phosphogluconate dehydratase activity in extracts of gluconate-grown cells was determined in a two-step assay that measures pyruvate formation using a lactate dehydrogenase and NADH-coupled system [PMID 1846355].
2. 2-dehydro-3-deoxy-D-gluconate 6-phosphate => D-glyceraldehyde 3-phosphate + pyruvate (EC 4.1.2.55, 4.1.2.14)
   enzyme: 2-keto-3-deoxygluconate 6-phosphate aldolase, encoded by eda (b1850); inhibited by D-glyceraldehyde 3-phosphate (competitive), D-gluconate 6-phosphate (competitive); Km 2-dehydro-3-deoxy-D-gluconate 6-phosphate 350 µM; kcat 2-dehydro-3-deoxy-D-gluconate 6-phosphate 283.8 /s; evidence: experimental, PMID 11094340, 4936448. Note: Physiologically, the KDPG aldolase activity of KHG/KDPG aldolase proceeds in the aldol cleavage direction of the pathways shown here. KDPG is a toxic metabolite [PMID 9503620]. In vitro, KDPG aldolase catalyzes a reversible reaction (aldol cleavage/aldol condensation). In the aldol condensation direction, KDPG aldolase activity is highly specific for aldehyde substrates with a D-configuration at C2 [PMID 11094340].

Genes (2): edd, eda

The pathway described above is: Entner-Doudoroff shunt

Identifier: ENTNER-DOUDOROFF-PWY
Pathway class: Entner-Doudoroff Pathways
Part of: superpathway of glycolysis and the Entner-Doudoroff pathway
Linked pathways: pyruvate -> pyruvate decarboxylation to acetyl CoA I; D-glyceraldehyde 3-phosphate -> glycolysis I (from glucose 6-phosphate); D-gluconate 6-phosphate -> L-idonate degradation -> pentose phosphate pathway (oxidative branch) I
Evidence: experimental
References: PMID 9657988

Summary:
The Entner-Doudoroff pathway joins the pentose phosphate pathway (oxidative branch) I to glycolysis via two steps, catalyzed by inducible enzymes. 

This pathway is important to E. coli because sugar acids, which are significant nutrients in both of its habitats, intestinal and aquatic, are metabolized via this pathway. Strains that are mutationally blocked in this pathway are unable to grow on gluconate, glucuronate, or galacturonate and are also unable to colonize the mouse intestine [PMID 8751891]. The uronic acids feed into the pathway's sole intermediate, 2-keto-3-deoxy-6-phospho-gluconate so the dependence of their metabolism on an intact Entner-Doudoroff pathway is clear [PMID 9657988]. The dependence of gluconate's metabolism on an intact Entner-Doudoroff pathway is less obvious because it is also metabolized via the pentose phosphate pathway.

Enzymes of the Entner-Doudoroff pathway are induced by growth on gluconate, glucuronate, or methyl-β-D-glucuronide; phosphate or carbon limitation [PMID 15659677].
